Schematic representation of the adverse effect of BPA during porcine early embryonic development
The possible molecular mechanisms of bisphenol A action on porcine early embryonic development. Jing Guo, et al. Sci Rep. 2017;7:8632. PMC5561233, F8

Schematic representation of the adverse effect of BPA during porcine early embryonic development. BPA exposure causes the generation of oxidative stress, which results in DNA and mitochondrial damage. Apoptosis was induced by the release of cytochrome c from the mitochondria because of mitochondrial damage. The DNA damage led to the activation of the p53-p21 pathway. In addition, the oxidative stress induced the adaptive response, autophagy.

Candidate Homo sapiens genes, from OCR of the figure and alias matching: DST, TP53, TP63, TP73, CDKN1A, TCEAL1, NSG1, H3P16
